CAP1 (SGD:S000001490)
Organism: Saccharomyces cerevisiae S288C
Type: Gene Ontology causal activity model

Annotated activities:
- CAP1 has actin filament binding [mutant phenotype: PMID 14769858]
- CAP1 acts in barbed-end actin filament capping [direct assay: PMID 1315784]
Other statements:
- CAP1 (located in actin cortical patch) [direct assay: PMID 14769858]
- CAP1 (located in cellular bud neck) [high throughput direct assay: PMID 22842922]
- CAP1 (located in cellular bud tip) [direct assay: PMID 1315784]
- CAP1 (located in incipient cellular bud site) [direct assay: PMID 1315784]
- CAP1 (located in mating projection tip) [high throughput direct assay: PMID 19053807]
- CAP1 (located in plasma membrane) [high throughput direct assay: PMID 22842922]
- CAP1 (part of F-actin capping protein complex) [mutant phenotype: PMID 14769858]